RHEA:73311: L-thyroxine sulfate(out) = L-thyroxine sulfate(in)

Left side:
- L-thyroxine sulfate [L-thyroxine sulfate(1−)] (outside): CHEBI:176512; formula C15H10I4NO7S, charge -1; SMILES [NH3+][C@@H](Cc1cc(I)c(Oc2cc(I)c(OS(=O)(=O)[O-])c(I)c2)c(I)c1)C(=O)[O-]
Right side:
- L-thyroxine sulfate [L-thyroxine sulfate(1−)] (inside): CHEBI:176512; formula C15H10I4NO7S, charge -1; SMILES [NH3+][C@@H](Cc1cc(I)c(Oc2cc(I)c(OS(=O)(=O)[O-])c(I)c2)c(I)c1)C(=O)[O-]
Reaction SMILES (left to right): [NH3+][C@@H](CC1=CC(I)=C(OC2=CC(I)=C(OS(=O)(=O)[O-])C(I)=C2)C(I)=C1)C(=O)[O-]>>[NH3+][C@@H](CC1=CC(I)=C(OC2=CC(I)=C(OS(=O)(=O)[O-])C(I)=C2)C(I)=C1)C(=O)[O-]
Status: approved, transport across a membrane, chemically balanced.

Enzymes curated in Swiss-Prot (4 proteins, 4 organisms):
- Homo sapiens (Human): SLCO1C1, Solute carrier organic anion transporter family member 1C1 (Q9NYB5; experimental; PMID:18566113)
- Macaca fascicularis (Crab-eating macaque) (Cynomolgus monkey): SLCO1C1, Solute carrier organic anion transporter family member 1C1 (Q9GMU6; by similarity)
- Mus musculus (Mouse): Slco1c1, Solute carrier organic anion transporter family member 1C1 (Q9ERB5; by similarity)
- Rattus norvegicus (Rat): Slco1c1, Solute carrier organic anion transporter family member 1C1 (Q9EPZ7; by similarity)

Literature: PMID:18566113
